Category: cell adhesion
Organism: Homo sapiens
Source: HGNC, functional category of intercellular communication

Members (199):
1. ALCAM, BCAM, BOC, CADM1, CADM2, CADM3, CADM4, CD2, CD244, CD28, CD47, CD58, CD84, CD96, CDH1, CDH10, CDH11, CDH12, CDH13, CDH15, CDH16, CDH17, CDH18, CDH19, CDH2, CDH20, CDH22, CDH23, CDH24, CDH26, CDH3, CDH4, CDH5, CDH6, CDH7, CDH8, CDH9, CDHR1, CDHR2, CDHR3, CDHR4, CDHR5, CHL1, CLMP, CLRN1, CLRN2, CLRN3, CLSTN1, CLSTN2, CLSTN3
2. CXADR, DCHS1, DCHS2, DSCAM, DSCAML1, ESAM, F11R, FAT1, FAT2, FAT3, FAT4, FGFRL1, GPA33, ICAM1, ICAM2, ICAM3, ICAM4, ICAM5, IGSF11, IGSF5, IZUMO1, IZUMO1R, JAM2, JAM3, JAML, L1CAM, LILRB2, LRFN1, LRFN2, LRFN3, LRFN4, LRFN5, LRRC4, LRRC4B, LRRC4C, LSAMP, MADCAM1, MCAM, MPZ, MPZL2, NCAM1, NCAM2, NECTIN2, NECTIN3, NECTIN4, NEGR1, NEO1, NFASC, NLGN1, NLGN2
3. NLGN3, NLGN4X, NLGN4Y, NRCAM, NRXN1, NRXN2, NRXN3, NTM, OPCML, PCDH1, PCDH10, PCDH11X, PCDH11Y, PCDH12, PCDH15, PCDH17, PCDH18, PCDH19, PCDH20, PCDH7, PCDH8, PCDH9, PCDHA1, PCDHA10, PCDHA11, PCDHA12, PCDHA13, PCDHA2, PCDHA3, PCDHA4, PCDHA5, PCDHA6, PCDHA7, PCDHA8, PCDHA9, PCDHAC1, PCDHAC2, PCDHB1, PCDHB10, PCDHB11, PCDHB12, PCDHB13, PCDHB14, PCDHB15, PCDHB16, PCDHB18P, PCDHB2, PCDHB3, PCDHB4, PCDHB5
4. PCDHB6, PCDHB7, PCDHB8, PCDHB9, PCDHGA1, PCDHGA10, PCDHGA11, PCDHGA12, PCDHGA2, PCDHGA3, PCDHGA4, PCDHGA5, PCDHGA6, PCDHGA7, PCDHGA8, PCDHGA9, PCDHGB1, PCDHGB2, PCDHGB3, PCDHGB4, PCDHGB5, PCDHGB6, PCDHGB7, PCDHGC3, PCDHGC4, PCDHGC5, PECAM1, PTPRM, PVR, RET, ROBO1, ROBO2, SDK1, SELE, SELL, SELP, SIGLECL1, SIRPA, SIRPG, SLAMF1, SLAMF6, THY1, UNC5A, UNC5B, UNC5D, VCAM1, VSIG1, VSIG2, VSIG8